Sema4b (MGI:MGI:107559)
Organism: Mus musculus
Type: Gene Ontology causal activity model

Annotated activities:
- Sema4b has protein binding; input Dlg4 [PMID 15978582]
- Sema4b has protein binding; input Gipc1 [PMID 15978582]
Other statements:
- Sema4b (located in membrane (part of brain)) [PMID 15978582]
- Sema4b (located in plasma membrane) [PMID 15978582]
- Sema4b (located in postsynaptic membrane (part of hippocampal neuron)) [PMID 15978582]
- Sema4b (located in synapse) [PMID 15978582]